ABI2 (Homo sapiens): relations recorded in Comparative Toxicogenomics Database
Gene-to-gene relations here were derived automatically, often by joining two papers through a shared chemical. They need not mean that one gene acts on the other.

ABI2 has its expression controlled by FGF2 [PMID 37664457]; INS [PMID 28628672]; NOG [PMID 27188386].
ABI2 is affected by 3-isobutyl-1-methyl-7H-xanthine [PMID 28628672]; Arsenic [PMID 25304211]; Arsenic Trioxide [PMID 22521957]; FR900359 [PMID 37730182]; Manganese [PMID 17175027]; all-trans-retinoic acid [PMID 23724009, 33167477]; aristolochic acid A [PMID 33212167]; benzo[a]pyrene [PMID 32234424]; benzo[a]pyrene diol epoxide I [PMID 20018196]; bis(2-ethylhexyl) phthalate [PMID 31163220]; bisphenol A [PMID 28628672]; caffeine [PMID 35688186]; copper(II) sulfate [PMID 19549813]; dexamethasone [PMID 28628672]; dioxygen [PMID 17175027]; dorsomorphin [PMID 27188386]; indometacin [PMID 28628672]; irinotecan [PMID 20185912]; ivermectin [PMID 32959892]; lithium chloride [PMID 23527032]; manganese(II) chloride [PMID 17175027]; paracetamol [PMID 22230336]; sodium arsenite [PMID 29319823]; sunitinib [PMID 31533062]; valproic acid [PMID 23179753, 26272509, 27188386, 29154799].